A compound

Properties
  Formula: C16H18O2(C5H8)n

Reactions
  Menaquinone + H+ + NADH <=> this compound + NAD+ (R02964, EC 1.6.5.2)
  Menaquinone + Hydrogen <=> this compound (R02965, EC 1.12.5.1)
  2 Nitric oxide + this compound <=> Nitrous oxide + Menaquinone + H2O (R09445, EC 1.7.5.2)
  2 this compound + Oxygen + n H+ <=> 2 Menaquinone + 2 H2O + n H+ (R09492, EC 7.1.1.5)
  Dimethyl sulfide + Menaquinone + H2O <=> Dimethyl sulfoxide + this compound (R09501, EC 1.8.5.3)
  Demethylmenaquinol + S-Adenosyl-L-methionine <=> this compound + S-Adenosyl-L-homocysteine (R09736, EC 2.1.1.163)
  2,3-Epoxymenaquinone + Gla protein + H2O <=> this compound + Gla protein precursor + CO2 + Oxygen (R09991, EC 4.1.1.90)
  Thiosulfate + this compound <=> Sulfite + Hydrogen sulfide + Menaquinone (R10149, EC 1.8.5.5)

Pathways
  Ubiquinone and other terpenoid-quinone biosynthesis (map00130)
  Metabolic pathways (map01100)
  Biosynthesis of secondary metabolites (map01110)
  Biosynthesis of cofactors (map01240)

Modules
  Menaquinone biosynthesis, chorismate (+ polyprenyl-PP) => this compound (M00116)
  Cytochrome aa3-600 menaquinol oxidase (M00416)

This compound is Menaquinol.
KEGG compound C05819
Also called: Reduced menaquinone; Vitamin K2 hydroquinone; Reduced vitamin K2

Cross-references
  PubChem: 8114
